Relations of Homo sapiens MARCHF10 in Comparative Toxicogenomics Database, through Pathway Commons

MARCHF10 is affected by N(alpha)-methyl-L-tryptophan [PMID 31054353]; benzo[a]pyrene [PMID 27901495]; benzo[e]pyrene [PMID 30157460]; ethylparaben [PMID 37690743]; methapyrilene [PMID 30157460]; sodium arsenite [PMID 29301061].